Ortholog: phosphoglucosamine mutase
KEGG ortholog K03431
Symbol: glmM
EC: 5.4.2.10

[Reactions catalysed]
- alpha-D-Glucosamine 1-phosphate <=> D-Glucosamine 6-phosphate (R02060)

[Pathways]
- Amino sugar and nucleotide sugar metabolism (map00520)
- Metabolic pathways (map01100)
- Biosynthesis of nucleotide sugars (map01250)

[Modules]
- UDP-GlcNAc biosynthesis, prokaryotes, Fru-6P => UDP-GlcNAc (M00909)
- UDP-MurNAc biosynthesis, Fru-6P => UDP-MurNAc (M00995)

[Functional classification]
- Enzymes > 5. Isomerases > 5.4  Intramolecular transferases > 5.4.2  Phosphotransferases (phosphomutases) > 5.4.2.10  phosphoglucosamine mutase

[Genes in model organisms]
- Escherichia coli K-12 MG1655: glmM
- Bacillus subtilis subsp. subtilis 168: glmM
- Mycobacterium tuberculosis H37Rv: mrsA
- Pseudomonas aeruginosa PAO1: glmM
- Synechocystis sp. PCC 6803: sll1758

[Cross-references]
- COG: COG1109
- GO: 0008966

[References]
- Mengin-Lecreulx D and van Heijenoort J. Characterization of the essential gene glmM encoding phosphoglucosamine mutase in Escherichia coli. J Biol Chem 271:32-9 (1996) PMID:8550580
- Jolly L et al. The femR315 gene from Staphylococcus aureus, the interruption of which results in reduced methicillin resistance, encodes a phosphoglucosamine mutase. J Bacteriol 179:5321-5 (1997) PMID:9286983
